# Nucleotide metabolism

Organism: Homo sapiens
Source: MitoCarta3.0 (Rath et al. 2021, PMID:33174596)

Members (2):
- PPA2 (inorganic pyrophosphatase 2): (matrix)
- ANTKMT (adenine nucleotide translocase lysine methyltransferase): (inner membrane)

Further genes annotated to more specific terms (38):
- AK2 (adenylate kinase 2)
- AK3 (adenylate kinase 3)
- AK4 (adenylate kinase 4)
- CKMT1A (creatine kinase, mitochondrial 1A)
- CKMT1B (creatine kinase, mitochondrial 1B)
- CKMT2 (creatine kinase, mitochondrial 2)
- CMPK2 (cytidine/uridine monophosphate kinase 2)
- DGUOK (deoxyguanosine kinase)
- DHODH (dihydroorotate dehydrogenase (quinone))
- DTYMK (deoxythymidylate kinase)
- DUT (deoxyuridine triphosphatase)
- FHIT (fragile histidine triad diadenosine triphosphatase)
- GATM (glycine amidinotransferase)
- GUK1 (guanylate kinase 1)
- HINT1 (histidine triad nucleotide binding protein 1)
- NME3 (NME/NM23 nucleoside diphosphate kinase 3)
- NME4 (NME/NM23 nucleoside diphosphate kinase 4)
- NME6 (NME/NM23 nucleoside diphosphate kinase 6)
- NT5DC2 (5'-nucleotidase domain containing 2)
- NT5M (5',3'-nucleotidase, mitochondrial)
- NUDT2 (nudix hydrolase 2)
- NUDT5 (nudix hydrolase 5)
- NUDT9 (nudix hydrolase 9)
- PAICS (phosphoribosylaminoimidazole carboxylase and phosphoribosylaminoimidazolesuccinocarboxamide synthase)
- SLC25A23 (solute carrier family 25 member 23)
- SLC25A24 (solute carrier family 25 member 24)
- SLC25A25 (solute carrier family 25 member 25)
- SLC25A31 (solute carrier family 25 member 31)
- SLC25A33 (solute carrier family 25 member 33)
- SLC25A36 (solute carrier family 25 member 36)
- SLC25A4 (solute carrier family 25 member 4)
- SLC25A41 (solute carrier family 25 member 41)
- SLC25A5 (solute carrier family 25 member 5)
- SLC25A6 (solute carrier family 25 member 6)
- SUCLA2 (succinate-CoA ligase ADP-forming subunit beta)
- SUCLG1 (succinate-CoA ligase GDP/ADP-forming subunit alpha)
- SUCLG2 (succinate-CoA ligase GDP-forming subunit beta)
- TK2 (thymidine kinase 2)

Parent terms: is a Metabolism
Child terms with annotated genes: Nucleotide synthesis and processing (24); Nucleotide import (10); Creatine metabolism (4)
